Protein O-mannosyl-transferase 2 (gene POMT2, UniProt Q9UKY4, HMDBP00947, locus 14q24); also called Dolichyl-phosphate-mannose--protein mannosyltransferase 2

Organism: Homo sapiens
EC: 2.4.1.109
Location: Endoplasmic reticulum membrane; Multi-pass membrane protein
General function: Involved in mannosyltransferase activity
Specific function: Transfers mannosyl residues to the hydroxyl group of serine or threonine residues. Coexpression of both POMT1 and POMT2 is necessary for enzyme activity, expression of either POMT1 or POMT2 alone is insufficient.
Domains: MIR (PF02815), PMT (PF02366)

Reactions:
Dolichyl phosphate D-mannose + protein = Dolichol-20 + O-D-mannosylprotein (experimental data)
Dolichyl phosphate D-mannose + Protein serine = Dolichyl phosphate+ (experimental data; R07620)

Pathways:
Other types of O-glycan biosynthesis (map00514); protein glycosylation

Associated metabolites:
Calcium; Magnesium; Manganese; Dolichyl phosphate D-mannose; Dolichol phosphate; Dolichol-20

Gene Ontology:
Biological process: protein O-linked glycosylation
Cellular component: integral to membrane; endoplasmic reticulum membrane
Component: cell part; membrane
Function: catalytic activity; transferase activity; mannosyltransferase activity; transferase activity, transferring hexosyl groups; transferase activity, transferring glycosyl groups
Molecular function: dolichyl-phosphate-mannose-protein mannosyltransferase activity; metal ion binding
Process: macromolecule metabolic process; metabolic process; macromolecule modification; protein modification process; protein amino acid glycosylation; protein amino acid o-linked glycosylation

References:
PMID 15489334, PMID 17974005, PMID 12508121, PMID 14699049, PMID 12460945, PMID 15894594